# hsa-miR-338-3p
Type: microRNA
Organism: Homo sapiens
Identifier: URS00000254A6_9606

Targets:
1. hsa-miR-338-3p (microRNA) represses the expression of ADAM17 by post transcriptional regulation. PMID 26617808
2. hsa-miR-338-3p (microRNA) represses the expression of CDH2 by post transcriptional regulation. PMID 29069716
3. hsa-miR-338-3p (microRNA) represses the expression of GLI1 by post transcriptional regulation (indirect). PMID 29069716
4. hsa-miR-338-3p (microRNA) represses the expression of SMO by post transcriptional regulation. PMID 29069716, PMID 23599646
5. hsa-miR-338-3p (microRNA) represses the expression of SNAI1 by post transcriptional regulation (indirect). PMID 29069716